ginger extract
Rattus norvegicus, Comparative Toxicogenomics Database, MeSH C000713927

Interactions in context:
- ginger extract inhibits the reaction [difenoconazole results in increased expression of BAX mRNA] (PMID 34519103)
- ginger extract inhibits the reaction [difenoconazole results in increased expression of CASP3 mRNA] (PMID 34519103)
- ginger extract inhibits the reaction [difenoconazole results in increased expression of MKI67 protein] (PMID 34519103)

Effects on cell and tissue processes:
- ginger extract inhibits the reaction [difenoconazole results in increased DNA catabolic process, endonucleolytic], in Testis (PMID 34519103)
